One subsystem of OptFlux repository model AraGEM, a genome-scale metabolic model of Arabidopsis thaliana: 5 reactions and 9 genes.

- Prostaglandin E2 + NADPH + H+_c → Prostaglandin F2alpha + NADP+ in the cytosol. short-chain dehydrogenase/reductase (SDR) family protein (EC 1.1.1.189), no gene assigned.
- 2 Glutathione + 5(S)-HPETE → Oxidized glutathione + 5(S)-HETE + H2O_c in the cytosol. glutathione peroxidase, putative (EC 1.11.1.9), encoded by GPX8 or GPX1 or GPX2 or GPX4 or GPX5 or GPX6 or GPX7.
- Leukotriene A4 + H2O_c → Leukotriene B4 in the cytosol. leukotriene-A4 hydrolase-related protein (EC 3.3.2.6), encoded by AT5G13520.
- Leukotriene C4 + H2O_c → Leukotriene D4 + Glutamate in the cytosol. gamma-glutamyltranspeptidase family protein (EC 2.3.2.2), encoded by GGT1.
- 2 Glutathione + 15(S)-HPETE → Oxidized glutathione + (15S)-15-Hydroxy-5,8,11-cis-13-trans-eicosatetraenoate + H2O_c in the cytosol. glutathione peroxidase, putative (EC 1.11.1.9), encoded by GPX8 or GPX1 or GPX2 or GPX4 or GPX5 or GPX6 or GPX7.

Genes: AT5G13520, GGT1, GPX8, GPX1, GPX2, GPX4, GPX5, GPX6, GPX7

Subsystem: Arachidonic acid metabolism